iYO844: genome-scale metabolic model of Bacillus subtilis subsp. subtilis str. 168
A model in the BiGG Models knowledgebase.

The model has 1250 reactions, 990 metabolites and 844 genes. Metabolites by compartment: cytosol 761, extracellular space 229.

Subsystems (reactions, genes):
- Transport: 244, 232
- Extracellular exchange: 229, 0
- Amino acids and related molecules: 207, 153
- Carbohydrates and related molecules: 196, 154
- Nucleotides and nucleic acids: 123, 68
- Lipids: 99, 55
- Coenzymes and prosthetic groups: 83, 76
- Cell wall: 27, 40
- Membrane bioenergetics: 15, 46
- Phosphate and sulfur: 13, 7
- Other function: 12, 15
- Biomass and maintenance functions: 2, 0

Biomass reaction B subtilis biomass  demand: 0.000367 10-Formyltetrahydrofolate + 0.266902 L-Alanine + 0.00467 AMP + 0.193021 L-Arginine + 0.147987 L-Asparagine + 0.148014 L-Aspartate + 105.053 ATP + 0.003205 Calcium + 5e-06 Cardiolipin B subtilis + 0.000251 CDP + 0.001042 CMP + 0.038902 CTP + 0.05699 L-Cysteine + 0.00011 Diglucosyl 1 2 diacylglycerol + 0.022982 DATP + 0.01738 DCTP + 0.017398 DGTP + 0.022899 DTTP + 0.00345 Iron (Fe3+) + 0.00018 GDP + 0.260335 L-Glutamine + 0.260378 L-Glutamate + 0.408288 Glycine + 0.000503 GMP + 0.003624 Glycerol teichoic acid n45 unlinked unsubstituted + 0.002347 Glycerol teichoic acid n45 unlinked D ala substituted + 0.001819 Glycerol teichoic acid n45 unlinked glucose substituted + 0.062667 GTP + 105 H2O + 0.081739 L-Histidine + 0.269905 L-Isoleucine + 0.706312 Potassium + 0.346445 L-Leucine + 7e-06 Lipoteichoic acid n24 linked glucose substituted + 6e-06 Lipoteichoic acid n24 linked N acetyl D glucosamine + 1.8e-05 Lipoteichoic acid n24 linked D alanine substituted + 1.5e-05 Lipoteichoic acid n24 linked unsubstituted + 0.323093 L-Lysine + 2.2e-05 Lysylphophatidylglycerol + 8.6e-05 Monoglucosyl 1 2 diacylglycerol + 0.113326 L-Methionine + 0.101714 Magnesium + 0.000266 Menaquinol 7 + 0.016164 Nicotinamide adenine dinucleotide + 0.000934 Nicotinamide adenine dinucleotide phosphate + 0.000216 Nicotinamide adenine dinucleotide phosphate - reduced + 0.101817 Peptidoglycan subunit of Bacillus subtilis + 0.000176 Phosphatidylglycerol B subtils + 0.175939 L-Phenylalanine + 0.000918 Diphosphate + 0.160642 L-Proline + 0.00056 Phosphatidylethanolamine B subtilis + 0.216213 L-Serine + 6.6e-05 Triglucosyl 1 2 diacylglycerol + 0.003112 Minor teichoic acid acetylgalactosamine glucose phosphate n30 + 0.186317 L-Threonine + 0.054336 L-Tryptophan + 0.110824 L-Tyrosine + 0.041501 UTP + 0.306734 L-Valine => 104.997 ADP + 105 H+ + 104.986 Phosphate